L-threonine biosynthesis in Nitrobacter winogradskyi (strain ATCC 25391 / DSM 10237 / CIP 104748 / NCIMB 11846 / Nb-255)

Class: Amino-acid biosynthesis

Sub-pathway: L-threonine from L-aspartate
Step 4 of 5: Homoserine kinase, gene thrB (Nwi_2688), UniProt Q3SP50, EC 2.7.1.39
  L-homoserine + ATP = O-phospho-L-homoserine + ADP + H(+) [RHEA:13985]
  Evidence for the pathway: by sequence model
